Text mining of the figure suggests these Homo sapiens genes: CD44, HGF, HBEGF, MMP7, CDC37, GRB2, HAS2, HAS3, HAS1, BAD, ERBB4

Caption: CD44 interferes with apoptosis resistance in HSC/LIC. (A) Four major pathways of RTK-promoted apoptosis protection are shown. (i) CD44–HA binding is accompanied by activation of CD44-associated src, ezrin phosphorylation, and PI3K activation, and assembly of a complex that includes, in addition, HSP70 and the co-chaperone CDC37, which promotes phosphorylation and activation of the ERBB2/ERBB3 RTK. (ii) The CD44–ERBB2/ERBB3 complex also provides a strong stimulus for Cox-2 transcription, which interferes with caspase3 activation. (iii) CD44v6 binds HGF and presents it to MET. Activation of the latter and the downstream signaling cascades require concomitant activation of CD44 associated pERM and src. Importantly, joining of signaling via the Ras/MAPK and the PI3K/Akt pathway that rely on the CD44 cytoplasmic tail can be initiated without any additional stimuli by a CD44v6-assembled matrix. (iv) CD44v3 binds proHBEGF, which becomes cleaved via CD44-associated MMP7. HBEGF binds and activates ERBB4. All of these CD44–RTK associations strongly promote activation of signaling cascades that block apoptosis and upregulate anti-apoptotic proteins. (B) Oxidative stress promotes merlin phosphorylation and dissociation from CD44. Merlin plays an important role in controlling the Hippo pathway. In CD44v expressing LIC, merlin is replaced by pERM, such that cIAP becomes increased and caspase3 activation does not take place, forcing LIC resistance toward cytotoxic drugs. (C) Particularly in HSC residing in the osteogenic niche, it has been observed that CD44-attached highMW HA can become internalized together with CD44, where HA acts as a catcher of ROI, which protects DNA from damage. (D) MDR proteins are associated with activated CD44 (highMW HA-ligated and associated with pERM). Instead, lowMW HA promotes CD44 and concomitantly MDR internalization, which is accompanied by a significant increase in cytotoxic drug sensitivity. Maintenance of the complex between CD44, pERM, actin, and MDR-1, as well as the recovery of the S100A/AnnexinII complex indicates internalization within caveolae and/or GEM. As far as LIC compete with HSC for the osteogenic niche, they will profit from the highMW HA matrix that via CD44 stabilizes MDR proteins within the cell membrane contributing to drug resistance.
Paper: CD44, Hyaluronan, the Hematopoietic Stem Cell, and Leukemia-Initiating Cells. Margot Zöller. Front Immunol. 2015;6:235. PMC4443741, F4
Pathway figure: CD44 interferes with apoptosis resistance in HSC/LIC
